glutaminyl-tRNAgln biosynthesis via transamidation

Source: MetaCyc pathway diagram

Identifier: PWY-5921

Processes:
1. ATP + a tRNAGln + glu => an L-glutamyl-[tRNAGln] + AMP + diphosphate
   catalysed by: GltX
2. ATP + gln + H2O + an L-glutamyl-[tRNAGln] => an L-glutaminyl-[tRNAGln] + phosphate + H+ + ADP + glu
   catalysed by: glutamyl-tRNA(Gln) amidotransferase (GatD, GatE); aspartyl-tRNAAsn amidotransferase [multifunctional] (GatA, GatC, GatB); glutamyl-tRNAGln amidotransferase (GatA, GatB, GatC); glutamyl-tRNA(Gln) amidotransferase (GatA, GatB, GatC)
